Reactions and enzymes of one metabolic pathway
- bacterial sulfide:quinone reductase (EC 1.8.5.4): hydrogen sulfide + electron-transfer quinone = polysulfide + electron-transfer quinol
   note: natural substrates, generic, polymer
   ids: MetaCyc R17-RXN
- no enzyme assigned: polysulfide + glutathione disulfide = polysulfide + S-sulfanylglutathione + glutathione
   note: natural substrates, generic, polymer
   ids: MetaCyc RXN-20884
- no enzyme assigned; persulfide dioxygenase (EC 1.13.11.18) [Homo sapiens ETHE1; Mus musculus Ethe1; Arabidopsis thaliana GLY3]: S-sulfanylglutathione + O2 = S-sulfinatoglutathione + H+
   note: natural substrates
   ids: MetaCyc FESGSHTHIO-RXN; BRENDA BR49514
-  (EC SPONTANEOUS); persulfide dioxygenase (EC 1.13.11.18) [Homo sapiens ETHE1; Mus musculus Ethe1; Arabidopsis thaliana GLY3]: S-sulfinatoglutathione + H2O = glutathione + sulfite + H+
   note: natural substrates
   ids: MetaCyc RXN-16574; BRENDA BR49515
Gene names in square brackets are Swiss-Prot proteins with that EC number.

Pathway: sulfide oxidation III (to sulfite) (MetaCyc pathway; reactions matched in BKMS-react)